# lysosome membrane protein 2
KEGG ortholog K12384
Symbol: SCARB2, LIMP2, CD36L2

Pathways:
* Lysosome (map04142)

Diseases:
* Progressive myoclonic epilepsy (H00810)

Genes in model organisms:
* Homo sapiens (human): SCARB2
* Mus musculus (house mouse): Scarb2
* Caenorhabditis elegans (nematode): scav-3, scav-2
* Rattus norvegicus (rat): Scarb2
* Danio rerio (zebrafish): scarb2a, scarb2c, scarb2b

References:
* Reczek D et al. LIMP-2 is a receptor for lysosomal mannose-6-phosphate-independent targeting of beta-glucocerebrosidase. Cell 131:770-83 (2007) doi:10.1016/j.cell.2007.10.018
